Curated chemical-gene interactions, Comparative Toxicogenomics Database
Organism: Daphnia magna

The compound results in increased expression of mRNA:
- ABCB1 (PMID 24486881)

Compound: Pentachlorophenol (MeSH D010416)
